MNXR185534: reaction in the MetaNetX namespace

Reaction: D-glucose (MNXM1364061) + 3Glc-Protopanaxadiol-ginsenosides (MNXM744288) = 3GlcGlc-Protopanaxadiol-ginsenosides (MNXM744349) + H2O (WATER)
Not balanced or not checked.
Compounds:
- D-glucose (MNXM1364061; chebi:4167), C6H12O6, charge 0, SMILES OC[C@H]1OC(O)[C@H](O)[C@@H](O)[C@@H]1O
- 3Glc-Protopanaxadiol-ginsenosides (MNXM744288; seedM:cpd36717), C36H61O8*, charge 0, SMILES [*]OC(C)(CCC=C(C)C)[C@H]1CC[C@]2(C)[C@@H]1[C@H](O)C[C@@H]1[C@@]3(C)CC[C@H](O[C@@H]4O[C@H](CO)[C@@H](O)[C@H](O)[C@H]4O)C(C)(C)[C@@H]3CC[C@]12C
- 3GlcGlc-Protopanaxadiol-ginsenosides (MNXM744349; seedM:cpd37074), C42H71O13*, charge 0, SMILES [*]OC(C)(CCC=C(C)C)[C@H]1CC[C@]2(C)[C@@H]1[C@H](O)C[C@@H]1[C@@]3(C)CC[C@H](O[C@@H]4O[C@H](CO)[C@@H](O)[C@H](O)[C@H]4O[C@@H]4O[C@H](CO)[C@@H](O)[C@H](O)[C@H]4O)C(C)(C)[C@@H]3CC[C@]12C
- H2O (WATER; mnx:WATER), H2O, charge 0, SMILES [H]O[H]

The same reaction in each source database:
- ModelSEED rxn44100: H2O + 3GlcGlc-Protopanaxadiol-ginsenosides = D-Glucose + 3Glc-Protopanaxadiol-ginsenosides
